Riboflavin metabolism in Plasmodium knowlesi strain H
Subsystem of iAM_Pk459, a genome-scale metabolic model of Plasmodium knowlesi strain H. It holds 1 reaction and 2 genes.
The model file names no subsystems; reactions are grouped by the subsystem or pathway that their identifiers have in BiGG, VMH, KEGG or MetaCyc, so a group may be only a fragment of its pathway.

- FMN + H2O -> Phosphate + Riboflavin in the cytosol. Acid phosphatase (FMN) (EC 3.1.3.102, 3.1.3.2), encoded by PKNH_1354200 or PKNH_1328400. Rhea 35590, 35589; KEGG R00548; MetaNetX MNXR95393.

Genes: PKNH_1354200, PKNH_1328400